Trk receptor signaling mediated by PI3K and PLC-gamma (part 2 of 4)
Source: NCI Pathway Interaction Database, through Pathway Commons. Organism: Homo sapiens.
The pairs below are inferred automatically from reactions and complexes. Any citations are for those, not for the pair itself.

Binary relations derived from the pathway's reactions:
- HRAS changes the state of ABI1 [PMID 1652056, 7982920, 8052307, 9029085, 9307042, 9593664 and 38 more]; ABI2, WASF1 [PMID 1652056, 7982920, 8052307, 9029085, 9307042, 9593664 and 25 more]; ADAP1 [PMID 1652056, 7982920, 8052307, 9029085, 9307042, 9593664 and 24 more]; AKT1 [PMID 1652056, 7637810, 7982920, 8052307, 8524413, 8617294 and 63 more]; AKT2, AKT3 [PMID 1652056, 7982920, 8052307, 9029085, 9307042, 9512493 and 24 more]; APC, ARHGEF4 [PMID 1652056, 7982920, 8052307, 9029085, 9307042, 9593664 and 24 more]; ARAP3 [PMID 1652056, 7982920, 8052307, 9029085, 9307042, 9593664 and 24 more]; ARF6 [PMID 1652056, 7982920, 8052307, 9029085, 9307042, 9593664 and 27 more]; BRK1, CYFIP2, NCKAP1 [PMID 1652056, 7982920, 8052307, 9029085, 9307042, 9593664 and 35 more]; BTK, ITK [PMID 1652056, 7982920, 8052307, 9029085, 9307042, 9326591 and 24 more]; CYTH1 [PMID 1652056, 7982920, 8052307, 9029085, 9072969, 9307042 and 25 more]; CYTH2 [PMID 1652056, 7982920, 8052307, 9029085, 9072969, 9307042 and 27 more]; CYTH3 [PMID 1652056, 7982920, 8052307, 9029085, 9072969, 9307042 and 28 more]; DOK1 [PMID 1652056, 7982920, 8052307, 9029085, 9307042, 9593664 and 25 more]; EPS8, SOS1 [PMID 1652056, 7982920, 8052307, 9029085, 9307042, 9593664 and 29 more]; GAB1 [PMID 1652056, 7982920, 8052307, 9029085, 9307042, 9593664 and 28 more]; GSN [PMID 1652056, 7982920, 8052307, 8744948, 9029085, 9307042 and 24 more]; MTOR [PMID 1652056, 7982920, 8052307, 9029085, 9307042, 9593664 and 27 more]; PDPK1 [PMID 1652056, 7982920, 8052307, 9029085, 9307042, 9593664 and 25 more]; PIK3CA [PMID 1375946, 1381348, 1652056, 1718989, 7499247, 7513258 and 55 more]; RAC1 [PMID 1652056, 7627555, 7982920, 8052307, 9029085, 9307042 and 67 more]; SGK1 [PMID 1652056, 7982920, 8052307, 9029085, 9307042, 9593664 and 25 more]; VAV2 [PMID 1652056, 7982920, 8052307, 9029085, 9307042, 9438848 and 25 more]; WASF2 [PMID 1652056, 7982920, 8052307, 9029085, 9307042, 9593664 and 34 more].
- IFNG changes the state of CALM1 [PMID 1883394, 8125934, 9846481, 10677043, 11287959, 11972023 and 17 more]; CALM2, CALM3 [PMID 1883394, 8125934, 9846481, 10677043, 11287959, 11972023 and 13 more]; CAMK2A [PMID 1883394, 8125934, 9846481, 10677043, 10777564, 11287959 and 16 more]; CSNK1A1, NFATC3 [PMID 1883394, 8125934, 9630228, 9846481, 10677043, 11287959 and 11 more]; FKBP1A [PMID 1715244, 1883394, 8125934, 9846481, 10677043, 11287959 and 11 more]; MAPK1, MAPK3 [PMID 1330321, 1883394, 7898932, 7992057, 8125934, 8223433 and 86 more]; NFATC2 [PMID 1883394, 8125934, 9846481, 10677043, 10788511, 11030334 and 14 more]; NOS3 [PMID 1883394, 8125934, 9846481, 10677043, 11287959, 11972023 and 13 more]; PPP3CB [PMID 1883394, 8125934, 9846481, 10677043, 11287959, 11972023 and 11 more]; PRKCA [PMID 1883394, 8125934, 8486706, 8903320, 9296496, 9398617 and 21 more]; PRKCB [PMID 1883394, 8125934, 8903320, 9296496, 9846481, 10327068 and 16 more]; PRKCD [PMID 1883394, 8125934, 9846481, 10677043, 11171046, 11287959 and 12 more]; PRKCG [PMID 1883394, 8125934, 9296496, 9846481, 10677043, 11287959 and 12 more]; PRRT2 [PMID 1883394, 8125934, 9846481, 10677043, 11287959, 11532940 and 11 more]; PTK2B [PMID 1883394, 8125934, 9846481, 10677043, 11287959, 11972023 and 12 more]; PTK2 [PMID 1883394, 8125934, 9388267, 9706149, 9755104, 9846481 and 131 more]; RASGRP2 [PMID 1883394, 8125934, 9846481, 10677043, 10918068, 11287959 and 12 more]; SPHK1 [PMID 1883394, 8125934, 9846481, 10463951, 10677043, 11287959 and 11 more].
- IFNGR1 changes the state of CALM1, CALM2, CALM3 [PMID 1883394, 8125934, 9846481, 10677043, 11287959, 11972023 and 13 more]; CAMK2A [PMID 1883394, 8125934, 9846481, 10677043, 10777564, 11287959 and 16 more]; CSNK1A1, NFATC3 [PMID 1883394, 8125934, 9630228, 9846481, 10677043, 11287959 and 11 more]; FKBP1A [PMID 1715244, 1883394, 8125934, 9846481, 10677043, 11287959 and 11 more]; MAPK1, MAPK3 [PMID 1330321, 1883394, 7898932, 7992057, 8125934, 8223433 and 86 more]; NFATC2 [PMID 1883394, 8125934, 9846481, 10677043, 10788511, 11030334 and 14 more]; NOS3 [PMID 1883394, 8125934, 9846481, 10677043, 11287959, 11972023 and 11 more]; PPP3CB [PMID 1883394, 8125934, 9846481, 10677043, 11287959, 11972023 and 11 more]; PRKCA [PMID 1883394, 8125934, 8486706, 8903320, 9296496, 9398617 and 21 more]; PRKCB [PMID 1883394, 8125934, 8903320, 9296496, 9846481, 10327068 and 16 more]; PRKCD [PMID 1883394, 8125934, 9846481, 10677043, 11171046, 11287959 and 12 more]; PRKCG [PMID 1883394, 8125934, 9296496, 9846481, 10677043, 11287959 and 12 more]; PRRT2 [PMID 1883394, 8125934, 9846481, 10677043, 11287959, 11532940 and 11 more]; PTK2B [PMID 1883394, 8125934, 9846481, 10677043, 11287959, 11972023 and 12 more]; PTK2 [PMID 1883394, 8125934, 9846481, 10583594, 10677043, 11287959 and 11 more]; RASGRP2 [PMID 1883394, 8125934, 9846481, 10677043, 10918068, 11287959 and 12 more]; SPHK1 [PMID 1883394, 8125934, 9846481, 10463951, 10677043, 11287959 and 11 more].
- ITK changes the state of ARFGAP1 [PMID 1708307, 8125934, 8316840, 8903320, 9115251, 9388229 and 14 more]; CALM1, CALM2, CALM3 [PMID 1708307, 8125934, 8316840, 8903320, 9115251, 9398617 and 16 more]; CHN2 [PMID 1708307, 8125934, 8316840, 8903320, 9115251, 9398617 and 14 more]; HRAS [PMID 1379346, 1708307, 7637786, 7684828, 7828890, 8125934 and 44 more]; KRAS [PMID 1708307, 8125934, 8316840, 8903320, 9115251, 9398617 and 16 more]; NFATC2 [PMID 1708307, 8125934, 8316840, 8903320, 9115251, 9398617 and 14 more]; NRAS [PMID 1379346, 1708307, 8125934, 8316840, 8903320, 9115251 and 24 more]; PRKCA [PMID 1708307, 7612269, 8034732, 8125934, 8316840, 8319594 and 28 more]; PRKCB [PMID 1708307, 7612269, 8034732, 8125934, 8316840, 8319594 and 22 more]; PRKCD [PMID 1708307, 7499357, 7612269, 7935392, 8034732, 8125934 and 36 more]; PRKCE [PMID 1708307, 7612269, 7737351, 8034732, 8125934, 8316840 and 27 more]; PRKCG [PMID 1708307, 8125934, 8316840, 8319594, 8903320, 9115251 and 16 more]; PRKCH [PMID 1708307, 8125934, 8316840, 8319594, 8903320, 9115251 and 14 more]; PRKCQ [PMID 1708307, 3919143, 7612269, 8034732, 8125934, 8316840 and 29 more]; PRRT2 [PMID 1708307, 8125934, 8316840, 8903320, 9115251, 9398617 and 15 more]; RASGRP1 [PMID 1708307, 7612269, 8034732, 8125934, 8316840, 8903320 and 23 more]; RASGRP2 [PMID 1708307, 7612269, 8034732, 8125934, 8316840, 8903320 and 23 more]; RRAS [PMID 1708307, 8125934, 8316840, 8903320, 9115251, 9228027 and 22 more]; TRPC3 [PMID 1708307, 7612269, 8034732, 8125934, 8316840, 8903320 and 21 more].
- JAK1 changes the state of ABI1 [PMID 1652056, 7982920, 8052307, 9029085, 9307042, 9593664 and 38 more]; ABI2, WASF1 [PMID 1652056, 7982920, 8052307, 9029085, 9307042, 9593664 and 25 more]; ADAP1 [PMID 1652056, 7982920, 8052307, 9029085, 9307042, 9593664 and 24 more]; AKT1 [PMID 1652056, 7637810, 7982920, 8052307, 8524413, 8617294 and 66 more]; AKT2, AKT3 [PMID 1652056, 7982920, 8052307, 9029085, 9307042, 9512493 and 27 more]; APC, ARHGEF4 [PMID 1652056, 7982920, 8052307, 9029085, 9307042, 9593664 and 24 more]; ARAP3 [PMID 1652056, 7982920, 8052307, 9029085, 9307042, 9593664 and 24 more]; ARF6 [PMID 1652056, 7982920, 8052307, 9029085, 9307042, 9593664 and 27 more]; BRK1, CYFIP2, NCKAP1 [PMID 1652056, 7982920, 8052307, 9029085, 9307042, 9593664 and 35 more]; BTK [PMID 1652056, 7530500, 7982920, 8052307, 9029085, 9178903 and 26 more]; CALM1, CALM2, CALM3 [PMID 1883394, 8125934, 9846481, 10677043, 11287959, 11972023 and 13 more]; CAMK2A [PMID 1883394, 8125934, 9846481, 10677043, 10777564, 11287959 and 16 more]; CSNK1A1, NFATC3 [PMID 1883394, 8125934, 9630228, 9846481, 10677043, 11287959 and 11 more]; CYTH1 [PMID 1652056, 7982920, 8052307, 9029085, 9072969, 9307042 and 25 more]; CYTH2 [PMID 1652056, 7982920, 8052307, 9029085, 9072969, 9307042 and 27 more]; CYTH3 [PMID 1652056, 7982920, 8052307, 9029085, 9072969, 9307042 and 28 more]; DOK1 [PMID 1652056, 7982920, 8052307, 9029085, 9307042, 9593664 and 25 more]; EPS8 [PMID 1652056, 7982920, 8052307, 9029085, 9307042, 9593664 and 29 more]; FKBP1A [PMID 1715244, 1883394, 8125934, 9846481, 10677043, 11287959 and 11 more]; GAB1 [PMID 1652056, 7982920, 8052307, 9029085, 9307042, 9593664 and 30 more]; GSN [PMID 1652056, 7982920, 8052307, 8744948, 9029085, 9307042 and 24 more]; HRAS [PMID 1371879, 1377053, 1460037, 1532814, 1549362, 1569084 and 160 more]; ITK [PMID 1652056, 7982920, 8052307, 9029085, 9307042, 9326591 and 24 more]; MAPK1 [PMID 1330321, 1883394, 7898932, 7992057, 8125934, 8223433 and 87 more]; MAPK3 [PMID 1330321, 1883394, 7871433, 7898932, 7992057, 8125934 and 94 more]; MTOR [PMID 1652056, 7982920, 8052307, 9029085, 9307042, 9593664 and 27 more]; NFATC2 [PMID 1883394, 8125934, 9846481, 10677043, 10788511, 11030334 and 14 more]; NOS3 [PMID 1883394, 8125934, 9846481, 10677043, 11287959, 11972023 and 11 more]; PDPK1 [PMID 1652056, 7982920, 8052307, 9029085, 9307042, 9593664 and 25 more]; PIK3CA [PMID 1375946, 1381348, 1652056, 1718989, 7499247, 7499365 and 71 more].
- JAK1 changes the state of PPP3CB [PMID 1883394, 8125934, 9846481, 10677043, 11287959, 11972023 and 11 more]; PRKCA [PMID 1883394, 8125934, 8486706, 8903320, 9296496, 9398617 and 21 more]; PRKCB [PMID 1883394, 7737351, 8125934, 8903320, 9296496, 9846481 and 17 more]; PRKCD [PMID 1883394, 8125934, 9846481, 10677043, 11171046, 11287959 and 12 more]; PRKCG [PMID 1883394, 8125934, 9296496, 9846481, 10677043, 11287959 and 12 more]; PRRT2 [PMID 1883394, 8125934, 9846481, 10677043, 11287959, 11532940 and 11 more]; PTK2B [PMID 1883394, 8125934, 9846481, 10677043, 11287959, 11972023 and 12 more]; PTK2 [PMID 1883394, 8125934, 9846481, 10583594, 10677043, 11287959 and 11 more]; RAC1 [PMID 1652056, 7627555, 7982920, 8052307, 9029085, 9307042 and 67 more]; RASGRP2 [PMID 1883394, 8125934, 9846481, 10677043, 10918068, 11287959 and 12 more]; SGK1 [PMID 1652056, 7982920, 8052307, 9029085, 9307042, 9593664 and 25 more]; SOS1 [PMID 1652056, 7982920, 8052307, 9029085, 9307042, 9593664 and 31 more]; SPHK1 [PMID 1883394, 8125934, 9846481, 10463951, 10677043, 11287959 and 11 more]; VAV2 [PMID 1652056, 7982920, 8052307, 9029085, 9307042, 9438848 and 25 more]; WASF2 [PMID 1652056, 7982920, 8052307, 9029085, 9307042, 9593664 and 34 more].
- JAK2 changes the state of CALM1, CALM2, CALM3 [PMID 1883394, 8125934, 9846481, 10677043, 11287959, 11972023 and 13 more]; CAMK2A [PMID 1883394, 8125934, 9846481, 10677043, 10777564, 11287959 and 16 more]; CSNK1A1, NFATC3 [PMID 1883394, 8125934, 9630228, 9846481, 10677043, 11287959 and 11 more]; FKBP1A [PMID 1715244, 1883394, 8125934, 9846481, 10677043, 11287959 and 11 more]; MAPK1 [PMID 1330321, 1883394, 7651428, 7898932, 7992057, 8125934 and 918 more]; MAPK3 [PMID 1330321, 1835084, 1883394, 7535768, 7651428, 7687743 and 1053 more]; NFATC2 [PMID 1883394, 8125934, 9846481, 10677043, 10788511, 11030334 and 14 more]; NOS3 [PMID 1883394, 8125934, 9846481, 10677043, 11287959, 11972023 and 11 more]; PPP3CB [PMID 1883394, 8125934, 9846481, 10677043, 11287959, 11972023 and 11 more]; PRKCA [PMID 1883394, 7612269, 8034732, 8125934, 8486706, 8903320 and 27 more]; PRKCB [PMID 1883394, 7612269, 8034732, 8125934, 8903320, 9296496 and 22 more]; PRKCD [PMID 1883394, 7499357, 7612269, 8034732, 8125934, 8749392 and 28 more]; PRKCG [PMID 1883394, 8125934, 9296496, 9846481, 10677043, 11287959 and 12 more]; PRRT2 [PMID 1883394, 8125934, 9846481, 10677043, 11287959, 11532940 and 11 more]; PTK2B [PMID 1883394, 8125934, 9846481, 10677043, 11287959, 11972023 and 12 more]; PTK2 [PMID 1883394, 8125934, 9846481, 10583594, 10677043, 10753828 and 15 more]; RASGRP2 [PMID 1883394, 7612269, 8034732, 8125934, 9846481, 10677043 and 20 more]; SPHK1 [PMID 1883394, 8125934, 9846481, 10463951, 10677043, 11287959 and 11 more].
- Each of KIRREL1, NPHS1, NPHS2 changes the state of ARFGAP1 [PMID 1708307, 8125934, 8316840, 8903320, 9115251, 9388229 and 14 more]; CALM1, CALM2, CALM3 [PMID 1708307, 8125934, 8316840, 8903320, 9115251, 9398617 and 16 more]; CHN2 [PMID 1708307, 8125934, 8316840, 8903320, 9115251, 9398617 and 14 more]; HRAS [PMID 1379346, 1708307, 7637786, 7684828, 7828890, 8125934 and 44 more]; KRAS [PMID 1708307, 8125934, 8316840, 8903320, 9115251, 9398617 and 16 more]; NFATC2 [PMID 1708307, 8125934, 8316840, 8903320, 9115251, 9398617 and 14 more]; NRAS [PMID 1379346, 1708307, 8125934, 8316840, 8903320, 9115251 and 24 more]; PRKCA [PMID 1708307, 8125934, 8316840, 8319594, 8486706, 8903320 and 22 more]; PRKCB, PRKCG [PMID 1708307, 8125934, 8316840, 8319594, 8903320, 9115251 and 16 more]; PRKCD [PMID 1708307, 7935392, 8125934, 8316840, 8319594, 8903320 and 20 more]; PRKCE [PMID 1708307, 7737351, 8125934, 8316840, 8319594, 8486706 and 20 more]; PRKCH [PMID 1708307, 8125934, 8316840, 8319594, 8903320, 9115251 and 14 more]; PRKCQ [PMID 1708307, 3919143, 8125934, 8316840, 8319594, 8903320 and 20 more]; PRRT2 [PMID 1708307, 8125934, 8316840, 8903320, 9115251, 9398617 and 15 more]; RASGRP1 [PMID 1708307, 8125934, 8316840, 8903320, 9115251, 9398617 and 15 more]; RASGRP2 [PMID 1708307, 8125934, 8316840, 8903320, 9115251, 9398617 and 15 more]; RRAS [PMID 1708307, 8125934, 8316840, 8903320, 9115251, 9228027 and 22 more]; TRPC3 [PMID 1708307, 8125934, 8316840, 8903320, 9115251, 9398617 and 14 more].
- KRAS changes the state of ABI1 [PMID 1652056, 7982920, 8052307, 9029085, 9307042, 9593664 and 38 more]; ABI2, WASF1 [PMID 1652056, 7982920, 8052307, 9029085, 9307042, 9593664 and 25 more]; ADAP1 [PMID 1652056, 7982920, 8052307, 9029085, 9307042, 9593664 and 24 more]; AKT1 [PMID 1652056, 7637810, 7982920, 8052307, 8524413, 8617294 and 63 more]; AKT2, AKT3 [PMID 1652056, 7982920, 8052307, 9029085, 9307042, 9512493 and 24 more]; APC, ARHGEF4 [PMID 1652056, 7982920, 8052307, 9029085, 9307042, 9593664 and 24 more]; ARAP3 [PMID 1652056, 7982920, 8052307, 9029085, 9307042, 9593664 and 24 more]; ARF6 [PMID 1652056, 7982920, 8052307, 9029085, 9307042, 9593664 and 27 more]; BRK1, CYFIP2, NCKAP1 [PMID 1652056, 7982920, 8052307, 9029085, 9307042, 9593664 and 35 more]; BTK, ITK [PMID 1652056, 7982920, 8052307, 9029085, 9307042, 9326591 and 24 more]; CYTH1 [PMID 1652056, 7982920, 8052307, 9029085, 9072969, 9307042 and 25 more]; CYTH2 [PMID 1652056, 7982920, 8052307, 9029085, 9072969, 9307042 and 27 more]; CYTH3 [PMID 1652056, 7982920, 8052307, 9029085, 9072969, 9307042 and 28 more]; DOK1 [PMID 1652056, 7982920, 8052307, 9029085, 9307042, 9593664 and 25 more]; EPS8, SOS1 [PMID 1652056, 7982920, 8052307, 9029085, 9307042, 9593664 and 29 more]; GAB1 [PMID 1652056, 7982920, 8052307, 9029085, 9307042, 9593664 and 28 more]; GSN [PMID 1652056, 7982920, 8052307, 8744948, 9029085, 9307042 and 24 more]; HRAS [PMID 1549362, 1652056, 2116237, 2121370, 2833817, 7637787 and 55 more]; MTOR [PMID 1652056, 7982920, 8052307, 9029085, 9307042, 9593664 and 28 more]; PDPK1 [PMID 1652056, 7982920, 8052307, 9029085, 9307042, 9593664 and 25 more]; PIK3CA [PMID 1652056, 7982920, 8052307, 9029085, 9307042, 9593664 and 23 more]; RAC1 [PMID 1652056, 7627555, 7982920, 8052307, 9029085, 9307042 and 67 more]; SGK1 [PMID 1652056, 7982920, 8052307, 9029085, 9307042, 9593664 and 25 more]; VAV2 [PMID 1652056, 7982920, 8052307, 9029085, 9307042, 9438848 and 25 more]; WASF2 [PMID 1652056, 7982920, 8052307, 9029085, 9307042, 9593664 and 34 more].
- LAT changes the state of ABI1 [PMID 1652056, 7982920, 8052307, 9029085, 9307042, 9593664 and 38 more]; ABI2, WASF1 [PMID 1652056, 7982920, 8052307, 9029085, 9307042, 9593664 and 25 more]; ADAP1 [PMID 1652056, 7982920, 8052307, 9029085, 9307042, 9593664 and 24 more]; AKT1 [PMID 1652056, 7637810, 7982920, 8052307, 8524413, 8617294 and 63 more]; AKT2, AKT3 [PMID 1652056, 7982920, 8052307, 9029085, 9307042, 9512493 and 24 more]; APC, ARHGEF4 [PMID 1652056, 7982920, 8052307, 9029085, 9307042, 9593664 and 24 more]; ARAP3 [PMID 1652056, 7982920, 8052307, 9029085, 9307042, 9593664 and 24 more]; ARF6 [PMID 1652056, 7982920, 8052307, 9029085, 9307042, 9593664 and 27 more]; ARFGAP1 [PMID 1708307, 8125934, 8316840, 8903320, 9115251, 9388229 and 15 more]; BRK1, CYFIP2, NCKAP1 [PMID 1652056, 7982920, 8052307, 9029085, 9307042, 9593664 and 35 more]; BTK, ITK [PMID 1652056, 7518558, 7982920, 8052307, 8629002, 8630736 and 29 more]; CALM1, CALM2, CALM3 [PMID 1708307, 8125934, 8316840, 8903320, 9115251, 9398617 and 17 more]; CHN2 [PMID 1708307, 8125934, 8316840, 8903320, 9115251, 9398617 and 15 more]; CYTH1 [PMID 1652056, 7982920, 8052307, 9029085, 9072969, 9307042 and 25 more]; CYTH2 [PMID 1652056, 7982920, 8052307, 9029085, 9072969, 9307042 and 27 more]; CYTH3 [PMID 1652056, 7982920, 8052307, 9029085, 9072969, 9307042 and 28 more]; DOK1 [PMID 1652056, 7982920, 8052307, 9029085, 9307042, 9593664 and 25 more]; EPS8, SOS1 [PMID 1652056, 7982920, 8052307, 9029085, 9307042, 9593664 and 29 more]; GAB1 [PMID 1652056, 7982920, 8052307, 9029085, 9307042, 9593664 and 28 more]; GSN [PMID 1652056, 7982920, 8052307, 8744948, 9029085, 9307042 and 24 more]; HRAS [PMID 1371879, 1377053, 1379346, 1549362, 1569084, 1652056 and 202 more]; KRAS [PMID 1371879, 1377053, 1569084, 1708307, 1721591, 1898771 and 118 more]; MTOR [PMID 1652056, 7982920, 8052307, 9029085, 9307042, 9593664 and 27 more]; NFATC2 [PMID 1708307, 8125934, 8316840, 8903320, 9115251, 9398617 and 15 more]; NRAS [PMID 1371879, 1377053, 1379346, 1569084, 1708307, 1721591 and 126 more]; PDPK1 [PMID 1652056, 7982920, 8052307, 9029085, 9307042, 9593664 and 25 more]; PIK3CA [PMID 1652056, 7982920, 8052307, 9029085, 9307042, 9593664 and 23 more]; PRKCA [PMID 1708307, 7612269, 8034732, 8125934, 8316840, 8319594 and 29 more]; PRKCB [PMID 1708307, 7612269, 8034732, 8125934, 8316840, 8319594 and 23 more]; PRKCD [PMID 1708307, 7499357, 7612269, 7935392, 8034732, 8125934 and 37 more].
- Each of LAT, LCP2 changes the state of PRKCE [PMID 1708307, 7612269, 7737351, 8034732, 8125934, 8316840 and 28 more]; PRKCG [PMID 1708307, 8125934, 8316840, 8319594, 8903320, 9115251 and 17 more]; PRKCH [PMID 1708307, 8125934, 8316840, 8319594, 8903320, 9115251 and 15 more]; PRKCQ [PMID 1708307, 3919143, 7612269, 8034732, 8125934, 8316840 and 30 more]; PRRT2 [PMID 1708307, 8125934, 8316840, 8903320, 9115251, 9398617 and 16 more]; RAC1 [PMID 1652056, 7627555, 7982920, 8052307, 8990121, 9029085 and 84 more]; RASGRP1 [PMID 1708307, 7612269, 8034732, 8125934, 8316840, 8903320 and 24 more]; RASGRP2 [PMID 1708307, 7612269, 8034732, 8125934, 8316840, 8903320 and 24 more]; RRAS [PMID 1708307, 8125934, 8316840, 8903320, 9115251, 9228027 and 23 more]; SGK1 [PMID 1652056, 7982920, 8052307, 9029085, 9307042, 9593664 and 25 more]; TRPC3 [PMID 1708307, 7612269, 8034732, 8125934, 8316840, 8903320 and 22 more]; VAV2 [PMID 1652056, 7982920, 8052307, 9029085, 9307042, 9438848 and 25 more]; WASF2 [PMID 1652056, 7982920, 8052307, 9029085, 9307042, 9593664 and 34 more].
- LCK changes the state of ABI1 [PMID 1374684, 1381348, 1652056, 2466336, 2833705, 7543144 and 163 more]; ABI2, WASF1 [PMID 1374684, 1381348, 1652056, 2466336, 2833705, 7543144 and 151 more]; ADAP1 [PMID 1652056, 7982920, 8052307, 9029085, 9307042, 9593664 and 24 more]; AKT1 [PMID 1374684, 1381348, 1652056, 2466336, 2833705, 7543144 and 186 more]; AKT2 [PMID 1374684, 1381348, 1652056, 2466336, 2833705, 7543144 and 152 more]; AKT3 [PMID 1374684, 1381348, 1652056, 2466336, 2833705, 7543144 and 147 more]; APC, ARHGEF4 [PMID 1652056, 7982920, 8052307, 9029085, 9307042, 9593664 and 24 more]; ARAP3 [PMID 1652056, 7982920, 8052307, 9029085, 9307042, 9593664 and 24 more]; ARF6 [PMID 1652056, 7982920, 8052307, 9029085, 9307042, 9593664 and 27 more]; ARFGAP1 [PMID 1708307, 8125934, 8316840, 8903320, 9115251, 9388229 and 14 more]; BRK1, CYFIP2, NCKAP1, WASF2 [PMID 1374684, 1381348, 1652056, 2466336, 2833705, 7543144 and 159 more]; BTK [PMID 1374684, 1381348, 1652056, 1708307, 2466336, 2833705 and 166 more]; CALM1, CALM2, CALM3 [PMID 1708307, 1883394, 8125934, 8316840, 8903320, 9115251 and 31 more]; CAMK2A [PMID 1883394, 8125934, 9846481, 10677043, 10777564, 11287959 and 16 more]; CHN2 [PMID 1708307, 8125934, 8316840, 8903320, 9115251, 9398617 and 17 more]; CSNK1A1, NFATC3 [PMID 1883394, 8125934, 9630228, 9846481, 10677043, 11287959 and 11 more]; CYTH1 [PMID 1652056, 7982920, 8052307, 9029085, 9072969, 9307042 and 25 more]; CYTH2 [PMID 1652056, 7982920, 8052307, 9029085, 9072969, 9307042 and 27 more]; CYTH3 [PMID 1652056, 7982920, 8052307, 9029085, 9072969, 9307042 and 28 more]; DOK1 [PMID 1652056, 7982920, 8052307, 9029085, 9307042, 9593664 and 26 more]; EPS8 [PMID 1652056, 7982920, 8052307, 9029085, 9307042, 9593664 and 29 more]; FKBP1A [PMID 1715244, 1883394, 8125934, 9846481, 10677043, 11287959 and 11 more]; GAB1 [PMID 1374684, 1381348, 1652056, 2466336, 2833705, 7543144 and 147 more]; GSN [PMID 1652056, 7982920, 8052307, 8744948, 9029085, 9307042 and 24 more]; HRAS [PMID 1379346, 1460037, 1532814, 1549362, 1652056, 1708307 and 110 more]; ITK [PMID 1374684, 1381348, 1652056, 2466336, 2833705, 7524075 and 162 more]; KRAS [PMID 1460037, 1532814, 1708307, 8125934, 8316840, 8903320 and 21 more]; MAPK1 [PMID 1330321, 1883394, 7499846, 7898932, 7992057, 8125934 and 85 more]; MAPK3 [PMID 1330321, 1883394, 7898932, 7992057, 8125934, 8223433 and 84 more]; MTOR [PMID 1652056, 7982920, 8052307, 9029085, 9307042, 9593664 and 27 more].
- LCK changes the state of NFATC2 [PMID 1708307, 1883394, 8125934, 8316840, 8903320, 9115251 and 32 more]; NOS3 [PMID 1883394, 8125934, 9846481, 10677043, 11287959, 11972023 and 11 more]; NRAS [PMID 1379346, 1460037, 1532814, 1708307, 8125934, 8316840 and 29 more]; PDPK1 [PMID 1374684, 1381348, 1652056, 2466336, 2833705, 7543144 and 146 more]; PIK3CA [PMID 1652056, 7544353, 7629060, 7982920, 8034624, 8034711 and 38 more]; PPP3CB [PMID 1883394, 8125934, 9846481, 10677043, 11287959, 11972023 and 11 more]; PRKCA [PMID 1708307, 1883394, 8125934, 8316840, 8319594, 8486706 and 37 more]; PRKCB [PMID 1708307, 1883394, 7737351, 8125934, 8316840, 8319594 and 34 more]; PRKCD [PMID 1708307, 1883394, 7935392, 8125934, 8316840, 8319594 and 38 more]; PRKCE [PMID 1708307, 7737351, 8125934, 8316840, 8319594, 8486706 and 20 more]; PRKCG [PMID 1708307, 1883394, 8125934, 8316840, 8319594, 8903320 and 31 more]; PRKCH [PMID 1708307, 8125934, 8316840, 8319594, 8903320, 9115251 and 14 more]; PRKCQ [PMID 1708307, 3919143, 8125934, 8316840, 8319594, 8903320 and 24 more]; PRRT2 [PMID 1708307, 1883394, 8125934, 8316840, 8903320, 9115251 and 30 more]; PTK2B [PMID 1883394, 8125934, 9846481, 10677043, 11287959, 11972023 and 12 more]; PTK2 [PMID 1883394, 8125934, 9846481, 10446041, 10583594, 10677043 and 17 more]; RAC1 [PMID 1374684, 1381348, 1652056, 2466336, 2833705, 7543144 and 207 more]; RASGRP1 [PMID 1708307, 8125934, 8316840, 8903320, 9115251, 9398617 and 15 more]; RASGRP2 [PMID 1708307, 1883394, 8125934, 8316840, 8903320, 9115251 and 30 more]; RRAS [PMID 1708307, 7997267, 8125934, 8316840, 8903320, 9032297 and 26 more]; SGK1 [PMID 1652056, 7982920, 8052307, 9029085, 9307042, 9593664 and 25 more]; SOS1 [PMID 1374684, 1381348, 1652056, 1708307, 2466336, 2833705 and 177 more]; SPHK1 [PMID 1883394, 8125934, 9846481, 10463951, 10677043, 11287959 and 11 more]; TRPC3 [PMID 1708307, 8125934, 8316840, 8903320, 9115251, 9398617 and 14 more]; VAV2 [PMID 1374684, 1381348, 1652056, 1708307, 2466336, 2833705 and 163 more].
- LCP2 changes the state of ABI1 [PMID 1652056, 7982920, 8052307, 9029085, 9307042, 9593664 and 38 more]; ABI2, WASF1 [PMID 1652056, 7982920, 8052307, 9029085, 9307042, 9593664 and 25 more]; ADAP1 [PMID 1652056, 7982920, 8052307, 9029085, 9307042, 9593664 and 24 more]; AKT1 [PMID 1652056, 7637810, 7982920, 8052307, 8524413, 8617294 and 63 more]; AKT2, AKT3 [PMID 1652056, 7982920, 8052307, 9029085, 9307042, 9512493 and 24 more]; APC, ARHGEF4 [PMID 1652056, 7982920, 8052307, 9029085, 9307042, 9593664 and 24 more]; ARAP3 [PMID 1652056, 7982920, 8052307, 9029085, 9307042, 9593664 and 24 more]; ARF6 [PMID 1652056, 7982920, 8052307, 9029085, 9307042, 9593664 and 27 more]; ARFGAP1 [PMID 1708307, 8125934, 8316840, 8903320, 9115251, 9388229 and 15 more]; BRK1, CYFIP2, NCKAP1 [PMID 1652056, 7982920, 8052307, 9029085, 9307042, 9593664 and 35 more]; BTK, ITK [PMID 1652056, 7518558, 7982920, 8052307, 8629002, 8630736 and 29 more]; CALM1, CALM2, CALM3 [PMID 1708307, 8125934, 8316840, 8903320, 9115251, 9398617 and 17 more]; CHN2 [PMID 1708307, 8125934, 8316840, 8903320, 9115251, 9398617 and 15 more]; CYTH1 [PMID 1652056, 7982920, 8052307, 9029085, 9072969, 9307042 and 25 more]; CYTH2 [PMID 1652056, 7982920, 8052307, 9029085, 9072969, 9307042 and 27 more]; CYTH3 [PMID 1652056, 7982920, 8052307, 9029085, 9072969, 9307042 and 28 more]; DOK1 [PMID 1652056, 7982920, 8052307, 9029085, 9307042, 9593664 and 25 more]; EPS8, SOS1 [PMID 1652056, 7982920, 8052307, 9029085, 9307042, 9593664 and 29 more]; GAB1 [PMID 1652056, 7982920, 8052307, 9029085, 9307042, 9593664 and 28 more]; GSN [PMID 1652056, 7982920, 8052307, 8744948, 9029085, 9307042 and 24 more]; HRAS [PMID 1379346, 1549362, 1652056, 1708307, 2116237, 2121370 and 106 more]; KRAS [PMID 1708307, 8125934, 8316840, 8903320, 9115251, 9398617 and 17 more]; MTOR [PMID 1652056, 7982920, 8052307, 9029085, 9307042, 9593664 and 27 more]; NFATC2 [PMID 1708307, 8125934, 8316840, 8903320, 9115251, 9398617 and 15 more]; NRAS [PMID 1379346, 1708307, 8125934, 8316840, 8903320, 9115251 and 25 more]; PDPK1 [PMID 1652056, 7982920, 8052307, 9029085, 9307042, 9593664 and 25 more]; PIK3CA [PMID 1652056, 7982920, 8052307, 9029085, 9307042, 9593664 and 23 more]; PRKCA [PMID 1708307, 7612269, 8034732, 8125934, 8316840, 8319594 and 29 more]; PRKCB [PMID 1708307, 7612269, 8034732, 8125934, 8316840, 8319594 and 23 more]; PRKCD [PMID 1708307, 7499357, 7612269, 7935392, 8034732, 8125934 and 37 more].